Tryptophan metabolism in Corynebacterium striatum
Subsystem of iCstr1197FB23 (BioModels MODEL2304270003), a genome-scale metabolic model of Corynebacterium striatum. It holds 7 reactions and 10 genes.

1. Acetyl-CoA C-acetyltransferase, EC 2.3.1.9
   2 Acetyl-CoA <=> Acetoacetyl-CoA + CoA  (default)
   Genes: I6J27_13075 or I6J27_03700

2. 3-hydroxyacyl-CoA dehydrogenase (acetoacetyl-CoA), EC 1.1.1.35
   Acetoacetyl-CoA + H+ + NADH <=> (S)-3-Hydroxybutanoyl-CoA + NAD+  (default)
   Genes: I6J27_03690

3. 3-hydroxyacyl-CoA dehydratase (3-hydroxybutanoyl-CoA), EC 4.2.1.150, 4.2.1.17, 4.2.1.55
   (S)-3-Hydroxybutanoyl-CoA <=> Crotonoyl-CoA + H2O  (default)
   Genes: I6J27_03695 or I6J27_03705

4. 3-hydroxyacyl-CoA dehydrogenase (acetoacetyl-CoA), EC 1.1.1.35
   (S)-3-Hydroxybutanoyl-CoA + NAD+ => Acetoacetyl-CoA + H+ + NADH  (default)
   Genes: I6J27_03690

5. Tryptophan transaminase, EC 2.6.1.27
   2-Oxoglutarate + L-Tryptophan <=> L-Glutamate + Indolepyruvate  (default)
   Genes: I6J27_12850

6. Indole 3 pyruvate decarboxylase, EC 4.1.1.43, 4.1.1.74
   H+ + Indolepyruvate <=> CO2 + Indole 3 acetaldehyde  (default)
   Genes: I6J27_02410 or I6J27_06400

7. Aldehyde dehydrogenase (indole-3-acetaldehyde, NAD), EC 1.2.1.3
   H2O + Indole 3 acetaldehyde + NAD+ => 2 H+ + Indole 3 acetate + NADH  (default)
   Genes: I6J27_03500 or I6J27_04585